PLN1 (SGD:S000001754)
GO-CAM causal activity model. Organism: Saccharomyces cerevisiae S288C.

Annotated activities:
- PLN1 acts in aerobic respiration [PMID 10618406]
- PLN1 has protein-containing complex binding; input CPX-3342; part of lipid droplet organization [PMID 38981533]
Other statements:
- PLN1 (located in lipid droplet) [PMID 24868093]